Alpha-oxidation of phytanate
Signed pathway graph from Reactome. Organism: Homo sapiens.
Genes (4): HACL1, IDH1, SLC25A17, SLC27A2

- Isocitric acid activates or gives rise to (+) H+; 2-Oxoglutarate; CO2; TPNH
- TPN activates or gives rise to (+) H+; 2-Oxoglutarate; CO2; TPNH
- 2-Oxoglutarate activates or gives rise to (+) Succinate; CO2; 2-Hydroxyphytanoyl-CoA
- DPN activates or gives rise to (+) Pristanic acid; NADH; H+
- O2 activates or gives rise to (+) Succinate; CO2; 2-Hydroxyphytanoyl-CoA
- Phytanate activates or gives rise to (+) PPi; AMP; Phytanoyl-CoA
- H2O activates or gives rise to (+) Formate; CoA
- SLC27A2 activates or gives rise to (+) Phytanoyl-CoA; Pristanoyl-CoA
- HACL1 tetramer activates or gives rise to (+) Formyl-CoA
- IDH1 homodimer activates or gives rise to (+) TPNH
- SLC25A17 activates or gives rise to (+) ATP
- phytanoyl-CoA dioxygenase:iron complex activates or gives rise to (+) 2-Hydroxyphytanoyl-CoA
- ATP activates or gives rise to (+) Phytanoyl-CoA; ATP; AMP; PPi; Pristanoyl-CoA
- CoA activates or gives rise to (+) Phytanoyl-CoA; AMP; PPi; Pristanoyl-CoA
- Phytanoyl-CoA activates or gives rise to (+) Succinate; CO2; 2-Hydroxyphytanoyl-CoA
- 2-Hydroxyphytanoyl-CoA activates or gives rise to (+) Pristanal; Formyl-CoA
- Formyl-CoA activates or gives rise to (+) Formate; CoA
- Pristanal activates or gives rise to (+) Pristanic acid; NADH; H+
- Pristanic acid activates or gives rise to (+) AMP; PPi; Pristanoyl-CoA
- AMP activates or gives rise to (+) AMP; ATP